Palmitate (cpd00214) in ModelSEED biochemistry

formula C16H31O2, charge -1, mass 255.0; SMILES CCCCCCCCCCCCCCCC(=O)[O-]; InChIKey IPCSVZSSVZVIGE-UHFFFAOYSA-M

Synonyms: (16:0); 1-hexyldecanoate; 1-pentadecanecarboxylate; CH3-[CH2]14-COO(-); Cetylic acid; Hexadecanoate; Hexadecanoate (n-C16:0); Hexadecanoic acid

KEGG C00249; MetaCyc PALMITATE; ChEBI 7896; BiGG hdca

Formed in:
- H2O + Palmitoyl-CoA => CoA + H+ + Palmitate (rxn00943, EC 3.1.2.2, 3.1.2.22)
- H2O + NAD + Hexadecanal => NADH + 2 H+ + Palmitate (rxn01247, EC 1.2.1.48)
- H2O + Retinol palmitate <=> H+ + Palmitate + Retinol (rxn01702, EC 3.1.1.-, 3.1.1.1)
- H2O + 11-cis-Retinyl palmitate => H+ + Palmitate + 11-cis-Retinol (rxn02184, EC 3.1.1.63)
- 14 NADPH + Acetyl-CoA + 20 H+ + 7 Malonyl-CoA => 6 H2O + 14 NADP + 8 CoA + 7 CO2 + Palmitate (rxn05291)
- H2O + hexadecanoyl-acp <=> Palmitate + ACP (rxn06033, EC 2.3.1.85, 3.1.2.14)
- H2O + Palmitoyl-ACP <=> Palmitate + ACP (rxn08436, EC 3.1.2.14)
- Palmitate [inside] <=> Palmitate [outside] (rxn08704)
- H2O + hepta-acylated core oligosaccharide lipid A => H+ + Palmitate + core oligosaccharide lipid A (rxn08789)
- H2O + hepta-acylated KDO(2)-lipid (A) => 3 H+ + Palmitate + kdo2-lipid a (rxn08790)
- H2O + 1-hexadecanoyl-sn-glycerol 3-phosphate <=> 2 H+ + Glycerol-3-phosphate + Palmitate (rxn08799, EC 3.1.1.5)
- H2O + 1-Acyl-sn-glycero-3-phosphoethanolamine hexadecanoyl <=> H+ + Palmitate + Glycerophosphoethanolamine (rxn08806, EC 3.1.1.5)
- H2O + 1-Acyl-sn-glycero-3-phosphoglycerol hexadecanoyl <=> H+ + Palmitate + Glycerophosphoglycerol (rxn08813, EC 3.1.1.5)
- H2O + 2-hexadecanoyl-sn-glycerol 3-phosphate <=> 2 H+ + Glycerol-3-phosphate + Palmitate (rxn08820, EC 3.1.1.5)
- H2O + 2-Acyl-sn-glycero-3-phosphoethanolamine (n-C16:0) <=> H+ + Palmitate + Glycerophosphoethanolamine (rxn08841, EC 3.1.1.5)
- H2O + 2-Acyl-sn-glycero-3-phosphoglycerol hexadecanoyl <=> H+ + Palmitate + Glycerophosphoglycerol (rxn08848, EC 3.1.1.5)
- H2O + 1,2-dihexadecanoyl-sn-glycerol 3-phosphate <=> H+ + Palmitate + 2-hexadecanoyl-sn-glycerol 3-phosphate (rxn09126, EC 3.1.1.32)
- H2O + phosphatidylethanolamine dihexadecanoyl <=> H+ + Palmitate + 2-Acyl-sn-glycero-3-phosphoethanolamine (n-C16:0) (rxn09133, EC 3.1.1.32)
- H2O + Phosphatidylglycerol dihexadecanoyl <=> H+ + Palmitate + 2-Acyl-sn-glycero-3-phosphoglycerol hexadecanoyl (rxn09140, EC 3.1.1.32)
- H2O + 1,2-dihexadecanoyl-sn-glycerol 3-phosphate <=> H+ + Palmitate + 1-hexadecanoyl-sn-glycerol 3-phosphate (rxn09147, EC 3.1.1.4)
- H2O + phosphatidylethanolamine dihexadecanoyl <=> H+ + Palmitate + 1-Acyl-sn-glycero-3-phosphoethanolamine hexadecanoyl (rxn09154, EC 3.1.1.4)
- H2O + Phosphatidylglycerol dihexadecanoyl <=> H+ + Palmitate + 1-Acyl-sn-glycero-3-phosphoglycerol hexadecanoyl (rxn09161, EC 3.1.1.4)
- 2 NADPH + 3 H+ + Malonyl-CoA + Myristic acid <=> H2O + 2 NADP + CoA + CO2 + Palmitate (rxn09433)
- H2O + Lecithin <=> H+ + 0.36 Palmitate + 0.02 Myristic acid + 0.07 hexadecenoate + 0.5 octadecenoate + 0.05 tetradecenoate + acyl-glycerophosphocholine (rxn10079)
- H2O + Phospatidylglycerol (Ecoli) <=> H+ + 0.36 Palmitate + 0.02 Myristic acid + 0.07 hexadecenoate + 0.5 octadecenoate + 0.05 tetradecenoate + acyl-glycerophosphoglycerol (rxn10080)
- H2O + Phosphatidylethanolamine (Ecoli) <=> H+ + 0.36 Palmitate + 0.02 Myristic acid + 0.07 hexadecenoate + 0.5 octadecenoate + 0.05 tetradecenoate + acyl-glycerophosphoethanolamine (rxn10081)
- H2O + acyl-glycerophosphoglycerol <=> H+ + 0.36 Palmitate + Glycerophosphoglycerol + 0.02 Myristic acid + 0.07 hexadecenoate + 0.5 octadecenoate + 0.05 tetradecenoate (rxn10082)
- H2O + acyl-glycerophosphoethanolamine <=> H+ + 0.36 Palmitate + Glycerophosphoethanolamine + 0.02 Myristic acid + 0.07 hexadecenoate + 0.5 octadecenoate + 0.05 tetradecenoate (rxn10083)
- H2O + acyl-glycerophosphocholine <=> H+ + 0.36 Palmitate + Glycerophosphocholine + 0.02 Myristic acid + 0.07 hexadecenoate + 0.5 octadecenoate + 0.05 tetradecenoate (rxn10084)
- 7 NADH + PPi + AMP + 8 Acetyl-CoA + 7 H+ + 7 FADH2 => 7 H2O + ATP + 7 NAD + 8 CoA + 7 FAD + Palmitate (rxn10104)
- H+ [outside] + Palmitate [outside] <=> H+ [inside] + Palmitate [inside] (rxn10162)
- H+ [outside] + Palmitate [third compartment] <=> H+ [inside] + Palmitate [inside] (rxn12388)
- H2O + 0.01 episterol ester, yeast-specific <=> H+ + 0.02 Palmitate + 0.03 ocdca + 0.015 Myristic acid + 0.01 Episterol + 0.655 hexadecenoate + 0.01 hexacosanoate + 0.27 octadecenoate (rxn13255)
- H2O + 0.01 ergosterol-ester <=> 0.02 Palmitate + 0.03 ocdca + 0.01 Ergosterol + 0.015 Myristic acid + 0.655 hexadecenoate + 0.01 hexacosanoate + 0.27 octadecenoate (rxn13258)
- H2O + 0.01 fecosterol ester, yeast-specific <=> H+ + 0.02 Palmitate + 0.03 ocdca + 0.01 Fecosterol + 0.015 Myristic acid + 0.655 hexadecenoate + 0.01 hexacosanoate + 0.27 octadecenoate (rxn13288)
- H2O + 0.01 lanosterol ester, yeast-specific <=> H+ + 0.02 Palmitate + 0.03 ocdca + 0.01 Lanosterol + 0.015 Myristic acid + 0.655 hexadecenoate + 0.01 hexacosanoate + 0.27 octadecenoate (rxn13336)
- H2O + 0.005 1-Phosphatidyl-myo-inositol <=> 0.27 Palmitate + 0.5 sn-glycero-3-Phospho-1-inositol + 0.05 ocdca + 0.02 Decanoate + 0.06 ddca + 0.1 Myristic acid + 0.17 hexadecenoate + 0.24 octadecenoate + 0.09 octadecadienoate (n-C18:2) (rxn13381)
- H2O + 0.005 Lecithin <=> 0.27 Palmitate + 0.5 Glycerophosphocholine + 0.05 ocdca + 0.02 Decanoate + 0.06 ddca + 0.1 Myristic acid + 0.17 hexadecenoate + 0.24 octadecenoate + 0.09 octadecadienoate (n-C18:2) (rxn13382)
- H2O + 0.01 Triglyceride <=> 0.27 Palmitate + 0.05 ocdca + 0.02 Decanoate + 0.06 ddca + 0.1 Myristic acid + 0.01 1,2-Diacylglycerol, yeast-specific + 0.17 hexadecenoate + 0.24 octadecenoate + 0.09 octadecadienoate (n-C18:2) (rxn13401)
- H2O + 0.01 zymosterol ester, yeast-specific <=> H+ + 0.02 Palmitate + 0.03 ocdca + 0.01 Zymosterol + 0.015 Myristic acid + 0.655 hexadecenoate + 0.01 hexacosanoate + 0.27 octadecenoate (rxn13417)
- H2O + Phosphatidylethanolamine <=> 0.065 Palmitate + 0.01 ocdca + 0.06 fa1 + 0.065 fa11 + 0.165 fa3 + 0.075 fa6 + 0.19 hexadecenoate + 0.125 octadecenoate + acyl-glycerophosphoethanolamine + 0.035 Iso-C13:0 + 0.015 heptadecanoate (n-C17:0) + 0.125 heptadecenoate (n-C17:1) + 0.06 pentadecenoate (n-C15:1) + 0.01 pentadecanoate (n-C15:0) (rxn13738)
- H2O + Phosphatidylglycerol <=> 0.065 Palmitate + 0.01 ocdca + 0.06 fa1 + 0.065 fa11 + 0.165 fa3 + 0.075 fa6 + 0.19 hexadecenoate + 0.125 octadecenoate + acyl-glycerophosphoglycerol + 0.035 Iso-C13:0 + 0.015 heptadecanoate (n-C17:0) + 0.125 heptadecenoate (n-C17:1) + 0.06 pentadecenoate (n-C15:1) + 0.01 pentadecanoate (n-C15:0) (rxn13739)
- H2O + S-Palmitoylprotein <=> H+ + Palmitate + Protein L-cysteine (rxn14027, EC 3.1.2.22)
- H2O + Palmitoyl-proteins <=> Palmitate + General-Protein-Substrates (rxn17812, EC 3.1.2.22)
- H2O + Aculeacin A <=> Palmitate + Cyclo-Hexa-Peptides (rxn18166, EC 3.5.1.70)
- H2O + 1-16:0-2-18:2-phosphatidylcholine => H+ + Palmitate + 1-(9Z,12Z-octadecadienoyl)-sn-glycero-3-phosphocholine (rxn20585, EC 3.1.1.32)
- H2O + Retinol palmitate <=> H+ + Palmitate + Retinols (rxn20776, EC 3.1.1.1)
- H2O + 0.005 Lecithin <=> H+ + 0.27 Palmitate + 0.5 Glycerophosphocholine + 0.05 ocdca + 0.02 Decanoate + 0.06 ddca + 0.1 Myristic acid + 0.17 hexadecenoate + 0.24 octadecenoate + 0.09 octadecynoate (rxn30421)
- H2O + 0.02 acyl-glycerolphosphoglycerol (S. typhimurium) <=> H+ + 0.69 Palmitate + 0.02 ocdca + Glycerophosphoglycerol + 0.13 Myristic acid + 0.04 hexadecenoate + 0.03 octadecenoate + 0.03 octadecynoate + 0.06 Octadecatetraenoic acid (n-C18:4) (rxn30489)
- H2O + 0.02 acyl-glycerophosphoethanolamine (S. typhimurium) <=> H+ + 0.69 Palmitate + Glycerophosphoethanolamine + 0.02 ocdca + 0.13 Myristic acid + 0.04 hexadecenoate + 0.03 octadecenoate + 0.03 octadecynoate + 0.06 Octadecatetraenoic acid (n-C18:4) (rxn30490)
- H2O + 0.02 Phosphatidylglycerol (S. typhimurium) <=> H+ + 0.69 Palmitate + 0.02 ocdca + 0.13 Myristic acid + 0.04 hexadecenoate + 0.03 octadecenoate + 0.03 octadecynoate + 0.02 acyl-glycerolphosphoglycerol (S. typhimurium) + 0.06 Octadecatetraenoic acid (n-C18:4) (rxn30517)
- H2O + 0.02 Phosphatidylethanolamine (S. typhimurium) <=> H+ + 0.69 Palmitate + 0.02 ocdca + 0.13 Myristic acid + 0.04 hexadecenoate + 0.03 octadecenoate + 0.03 octadecynoate + 0.02 acyl-glycerophosphoethanolamine (S. typhimurium) + 0.06 Octadecatetraenoic acid (n-C18:4) (rxn30518)
- H2O + 7 ATP + 14 NADPH + 8 Acetyl-CoA + 6 H+ => 14 NADP + 7 ADP + 7 Phosphate + 8 CoA + Palmitate (rxn30666)
- 3 H2O + glycerol tripalmitate => Glycerol + Palmitate (rxn31591)
- 7 ATP + 14 NADPH + 8 Acetyl-CoA + 14 H+ => 6 H2O + 14 NADP + 7 ADP + 7 Phosphate + 8 CoA + Palmitate (rxn33898)
- H2O + 1-monoacylglycerol (16:0) <=> H+ + Glycerol + Palmitate (rxn34964)
- H2O + Triacylglycerol (16:0/18:1(11Z)/16:0) <=> H+ + Palmitate + 1,2-Diacyl-sn-glycerol (1-hexadecanoyl,2-(11Z)-octadecenoyl, 16:0/18:1(11Z)) (rxn35093)
- H2O + Triacylglycerol (16:0/18:1(9Z)/16:0) <=> H+ + Palmitate + 1,2-Diacyl-sn-glycerol (1-hexadecanoyl,2-(9Z)-octadecenoyl, 16:0/18:1(9Z)) (rxn35099)
- H2O + Triacylglycerol (18:0/18:1(9Z)/16:0) <=> H+ + Palmitate + 1,2-Diacyl-sn-glycerol (1-octadecanoyl,2-(9Z)-octadecenoyl, 18:0/18:1(9Z)) (rxn35105)
- H2O + Triacylglycerol (18:1(11Z)/18:1(11Z)/16:0) <=> H+ + Palmitate + 1,2-Diacyl-sn-glycerol (1,2-di-(11Z)-octadecenoyl, 18:1(11Z)/18:1(11Z)) (rxn35111)
- H2O + Triacylglycerol (18:1(11Z)/18:1(9Z)/16:0) <=> H+ + Palmitate + 1,2-Diacyl-sn-glycerol (1-(11Z)-octadecenoyl,2-(9Z)-octadecenoyl, 18:1(11Z)/18:1(9Z)) (rxn35117)
- H2O + Triacylglycerol (18:1(9Z)/18:1(11Z)/16:0) <=> H+ + Palmitate + 1,2-Diacyl-sn-glycerol (1-(9Z)-octadecenoyl,2-(11Z)-octadecenoyl, 18:1(9Z)/18:1(11Z)) (rxn35123)
- H2O + Triacylglycerol (18:1(9Z)/18:1(9Z)/16:0) <=> H+ + Palmitate + 1,2-Diacyl-sn-glycerol (1,2-di-(9Z)-octadecenoyl, 18:1(9Z)/18:1(9Z)) (rxn35129)
- H2O + Retinol palmitate <=> H+ + Palmitate + 11-cis-Retinol (rxn35465, EC 3.1.1.64)
- H2O + glycerol tripalmitate => H+ + Palmitate + 1,2-dipalmitoylglycerol (rxn37572, EC 3.1.1.3)
- H2O + 1-16:0-2-18:2-phosphatidylcholine => H+ + Palmitate + 1-Linoleoylglycerophosphocholine (rxn47182)
- H2O + 1,2-dihexadecanoyl-sn-glycero-3-phosphocholine => H+ + Palmitate + 1-Palmitoylglycerophosphocholine (rxn48083)
- H2O + S-hexadecanoyl-L-cysteinyl-[protein] <=> H+ + Palmitate + L-cysteinyl-[protein] (rxn49267)
- H2O + ergosteryl palmitate => H+ + Palmitate + Ergosterol (rxn50205)
- H2O + lanosteryl hexadecanoate => H+ + Palmitate + Lanosterol (rxn50206)
- H2O + N-hexadecanoyl-(4R)-hydroxysphinganine <=> Palmitate + Phytosphingosine (rxn50234)
- H2O + 1,3-di-(9Z)-octadecenoyl-2-hexadecanoylglycerol => H+ + Palmitate + 1,3-di-(9Z-octadecenoyl)-glycerol (rxn50808)
- H2O + 1-hexadecanoyl-2,3-di-(9Z)-octadecenoyl-sn-glycerol => H+ + Palmitate + 2,3-di-(9Z)-octadecenoyl-sn-glycerol (rxn50810)
- H2O + 1-Hexadecanoyl-2-(9Z-octadecenoyl)-sn-glycero-3-phosphocholine => H+ + Palmitate + 2-(9Z-octadecenoyl)-sn-glycero-3-phosphocholine (rxn50876)
- H2O + 1-(9Z-octadecenoyl)-2-hexadecanoyl-sn-glycero-3-phosphocholine => H+ + Palmitate + 1-Oleoylglycerophosphocholine (rxn50892)
- H2O + sphing-4-enine-16-ceramide <=> Palmitate + Sphingoid (rxn50900)
- H2O + 1-hexadecanoylglycerol => H+ + Glycerol + Palmitate (rxn51097)
- H2O + 2-palmitoylglycerol => H+ + Glycerol + Palmitate (rxn51098)
- H2O + 1-Palmitoylglycerophosphocholine => H+ + Palmitate + Glycerophosphocholine (rxn51174)
- H2O + 1,2-dihexadecanoyl-sn-glycero-3-phosphocholine => H+ + Palmitate + 2-hexadecanoyl-sn-glycero-3-phosphocholine (rxn51186)
- H2O + CPD-17523 <=> H+ + Palmitate + a 2-acyl-sn-glycero-3-phosphocholine (rxn51191)
- H2O + 1-hexadecanoyl-2-(5Z,8Z,11Z,14Z-eicosatetraenoyl)-sn-glycero-3-phosphocholine => H+ + Palmitate + 2-(5Z,8Z,11Z,14Z)-eicosatetraenoyl-sn-glycero-3-phosphocholine (rxn51202)
- H2O + 1-hexadecanoyl-2-acyl-sn-glycero-3-phosphoethanolamine <=> H+ + Palmitate + L-1-Lysophosphatidylethanolamine (rxn51209)
- H2O + glycerol tripalmitate => H+ + Palmitate + 2,3-dihexadecanoyl-sn-glycerol (rxn51216)
- H2O + 1,3-dihexadecanoyl-2-(9Z-octadecenoyl)glycerol => H+ + Palmitate + 2-(9Z-octadecenoyl)-3-hexadecanoyl-sn-glycerol (rxn51218)
- Hexadecanol + Palmitoylglycerone phosphate <=> H+ + Palmitate + 1-O-hexadecylglycerone 3-phosphate (rxn51223)
- Palmitoylglycerone phosphate + (9Z)-octadecen-1-ol <=> H+ + Palmitate + 1-O-(9Z)-octadecenylglycerone 3-phosphate (rxn51225)
- Palmitoylglycerone phosphate + 1-Dodecanol <=> H+ + Palmitate + 1-O-dodecylglycerone 3-phosphate (rxn51226)
- Palmitoylglycerone phosphate + 1-tetradecanol <=> H+ + Palmitate + 1-O-tetradecylglycerone 3-phosphate (rxn51227)
- Palmitoylglycerone phosphate + 1-pentadecanol <=> H+ + Palmitate + 1-O-pentadecylglycerone 3-phosphate (rxn51228)
- Palmitoylglycerone phosphate + heptadecan-1-ol <=> H+ + Palmitate + 1-O-heptadecylglycerone 3-phosphate (rxn51229)
- Palmitoylglycerone phosphate + 1-octadecanol <=> H+ + Palmitate + 1-O-octadecylglycerone 3-phosphate (rxn51230)
- Palmitoylglycerone phosphate + (9Z,12Z)-octadecadien-1-ol <=> H+ + Palmitate + 1-O-(9Z,12Z)-octadecadienylglycerone 3-phosphate (rxn51231)
- Palmitoylglycerone phosphate + (9Z,12Z,15Z)-octadecatrien-1-ol <=> H+ + Palmitate + 1-O-(9Z,12Z,15Z)-octadecatrienylglycerone 3-phosphate (rxn51232)
- Carboxylic acid + Palmitoylglycerone phosphate <=> H+ + Palmitate + Acylglycerone phosphate (rxn51237)
- Oleate + Palmitoylglycerone phosphate <=> Palmitate + Oleoylglycerone phosphate (rxn51241)
- Palmitoylglycerone phosphate + Linoleate <=> Palmitate + 1-(9Z,12Z)-octadecadienoylglycerone 3-phosphate (rxn51242)
- Arachidonate + Palmitoylglycerone phosphate <=> Palmitate + 1-(5Z,8Z,11Z,14Z-eicosatetraenoyl)-glycerone 3-phosphate (rxn51243)
- H2O + 1-16:0-lysoPE => H+ + Palmitate + Glycerophosphoethanolamine (rxn51272)
- H2O + 2-hexadecanoyl-sn-glycero-3-phosphocholine => H+ + Palmitate + Glycerophosphocholine (rxn51274)
- H2O + 1-hexadecanoyl-2-(9Z-octadecenoyl)-sn-glycero-3-phosphate => H+ + Palmitate + 2-(9Z-octadecenoyl)-sn-glycero-3-phosphate (rxn51284)
- H2O + 1-16:0-2-18:2-phosphatidylcholine => H+ + Palmitate + 2-(9Z,12Z-octadecadienoyl)-sn-glycero-3-phosphocholine (rxn51287)
- 2 H2O + 1,2-dihexadecanoyl-sn-glycero-3-phosphocholine => 2 H+ + 2 Palmitate + Glycerophosphocholine (rxn51288)
- H2O + 1,3-dihexadecanoyl-2-(9Z-octadecenoyl)glycerol => H+ + Palmitate + 1-hexadecanoyl-2-(9Z-octadecenoyl)glycerol (rxn51289)
- H2O + 1-hexadecanoyl-2-(4Z,7Z,10Z,13Z,16Z,19Z-docosahexaenoyl)-sn-glycero-3-phosphocholine => H+ + Palmitate + 2-(4Z,7Z,10Z,13Z,16Z,19Z-docosahexaenoyl)-sn-glycero-3-phosphocholine (rxn51308)
- H2O + 1-(5Z,8Z,11Z,14Z-eicosatetraenoyl)-2-hexadecanoyl-sn-glycero-3-phosphocholine => H+ + Palmitate + 1-(5Z,8Z,11Z,14Z-eicosatetraenoyl)-sn-glycero-3-phosphocholine (rxn51310)
- H2O + 1-hexadecanoyl-2-(9Z)-octadecenoyl-3-octadecanoyl-sn-glycerol => H+ + Palmitate + 2-(9Z-octadecenoyl)-3-octadecanoyl-sn-glycerol (rxn51319)
- H2O + 1-hexadecanoyl-2-(5Z,8Z,11Z,14Z-eicosatetraenoyl)-sn-glycero-3-phospho-L-serine => H+ + Palmitate + 2-(5Z,8Z,11Z,14Z)-eicosatetraenoyl-sn-glycero-3-phospho-L-serine (rxn51339)
- H2O + 1-hexadecanoyl-2-(5Z,8Z,11Z,14Z-eicosatetraenoyl)-sn-glycero-3-phosphoethanolamine => H+ + Palmitate + 2-(5Z,8Z,11Z,14Z)-eicosatetraenoyl-sn-glycero-3-phosphoethanolamine (rxn51374)
- H2O + 1,2-dihexadecanoyl-sn-glycero-3-phosphocholine <=> H+ + Palmitate + hexadecanoyl-sn-glycero-3-phosphocholine (rxn51382)
- H2O + 1-Hexadecanoyl-2-(9Z-octadecenoyl)-sn-glycero-3-phosphoserine => H+ + Palmitate + 2-(9Z-octadecenoyl)-sn-glycero-3-phospho-L-serine (rxn51831)
- H2O + 1,2-dihexadecanoyl-sn-glycero-3-phospho-(1D-myo-inositol) <=> H+ + Palmitate + hexadecanoyl-glycero-3-phospho-(1D-myo-inositol) (rxn51832)
- H2O + 1-hexadecanoyl-sn-glycero-3-phospho-L-serine <=> H+ + Palmitate + Glycerophosphoserine (rxn51941)
- H2O + Palmidrol <=> Aminoethanol + Palmitate (rxn52014)
- H2O + 1-Hexadecanoyl-2-(9Z-octadecenoyl)-sn-glycero-3-phosphoethanolamine => H+ + Palmitate + 2-(9Z-octadecenoyl)-sn-glycero-3-phosphoethanolamine (rxn52030)
- H2O + 1-16:0-2-18:2-phosphatidylethanolamine => H+ + Palmitate + 2-(9Z,12Z)-octadecadienoyl-sn-glycero-3-phosphoethanolamine (rxn52032)
- H2O + 1,2-dihexadecanoyl-sn-glycero-3-phospho-(1'-sn-glycerol) => H+ + Palmitate + 1-acyl-sn-glycero-3-phosphoglycerol (n-C16:0) (rxn52092)
- H2O + hexadecanoate ester <=> Alcohol + H+ + Palmitate (rxn52460)
- H2O + 1-Palmitoylglycerol 3-phosphate => H+ + Glycerol-3-phosphate + Palmitate (rxn52745)
- H2O + ethyl palmitate => H+ + Palmitate + Ethanol (rxn52896)
- H2O + 9-hexadecanoyloxy-octadecanoate => H+ + Palmitate + 9-hydroxy-octadecanoic acid (rxn53245)
- H2O + 12-hexadecanoyloxy-octadecanoate => H+ + Palmitate + 12-hydroxyoctadecanoate (rxn53246)
- H2O + 1-hexadecanoyl-2-octadecanoyl-sn-glycero-3-phosphocholine => H+ + Palmitate + 2-octadecanoyl-sn-glycero-3-phosphocholine (rxn54096)
- H2O + 1-octadecanoyl-2-hexadecanoyl-sn-glycero-3-phosphocholine => H+ + Palmitate + 1-18:0-lysoPC (rxn54097)
- H2O + glycerol tripalmitate <=> H+ + Palmitate + dihexadecanoylglycerol (rxn54593)
- H2O + an N-aryl-1,2-dihexadecanoyl-sn-glycero-3-phosphoethanolamine <=> H+ + Palmitate + an N-aryl-1-hexadecanoyl-sn-glycero-3-phosphoethanolamine (rxn55183)
- H2O + 1,2-dipalmitoyl-phosphatidyl-ethanolamine => H+ + Palmitate + 1-16:0-lysoPE (rxn55195)
- H2O + 1-hexadecanoyl-2-nonadioyl-sn-glycero-3-phosphocholine => H+ + Palmitate + 2-nonadioyl-sn-glycero-3-phosphocholine (rxn55261)
- H2O + 1-hexadecanoyl-2-glutaroyl-sn-glycero-3-phosphocholine => H+ + Palmitate + 2-glutaroyl-sn-glycero-3-phosphocholine (rxn55264)
- H2O + 1-hexadecanoyl-2-(5-oxopentanoyl)-sn-glycero-3-phosphocholine => H+ + Palmitate + 2-(5-oxopentanoyl)-sn-glycero-3-phosphocholine (rxn55265)
- H2O + 1-hexadecanoyl-2-(9-oxononanoyl)-sn-glycero-3-phosphocholine => H+ + Palmitate + 2-(9-oxononanoyl)-sn-glycero-3-phosphocholine (rxn55266)
- H2O + Hexadecanamide => NH3 + Palmitate (rxn55371)
- H2O + dipalmitoyl phosphatidate => H+ + Palmitate + 1-Palmitoylglycerol 3-phosphate (rxn55436)
- H2O + N-hexadecanoyl-L-phenylalanine <=> L-Phenylalanine + Palmitate (rxn55609)
- H2O + 1,2-dihexadecanoyl-sn-glycero-3-phospho-(1D-myo-inositol) => H+ + Palmitate + 2-hexadecanoyl-sn-glycero-3-phospho-(1D-myo-inositol) (rxn56148)
- H2O + (4-nitrophenyl) hexadecanoate => H+ + Palmitate + PNP (rxn57293)
- H2O + a palmitoyl-[acp domain within a fatty acid synthase] <=> H+ + Palmitate + a holo-[acyl carrier protein] domain within a fatty acid synthase (rxn58118)
- H2O + Aculeacin A <=> H+ + Palmitate + depalmitoyl-aculeacin A (rxn60083)
Consumed in:
- ATP + CoA + Palmitate <=> PPi + AMP + Palmitoyl-CoA (rxn00947, EC 6.2.1.3)
- 2 H2O2 + H+ + Palmitate => 3 H2O + CO2 + Pentadecanal (rxn01246, EC 1.11.1.3)
- Palmitate + Protein <=> H2O + Palmitoyl-protein (rxn06032, EC 3.1.2.22)
- ATP + Palmitate + 2-Acyl-sn-glycero-3-phosphoethanolamine (n-C16:0) <=> PPi + AMP + phosphatidylethanolamine dihexadecanoyl (rxn07949, EC 2.3.1.40)
- ATP + Palmitate + 2-Acyl-sn-glycero-3-phosphoglycerol hexadecanoyl <=> PPi + AMP + Phosphatidylglycerol dihexadecanoyl (rxn07963, EC 2.3.1.40)
- ATP + Palmitate + ACP <=> PPi + AMP + H+ + Palmitoyl-ACP (rxn08016, EC 6.2.1.20)
- ATP [inside] + CoA [inside] + H+ [inside] + Palmitate [outside] <=> PPi [inside] + AMP [inside] + H+ [outside] + Palmitoyl-CoA [inside] (rxn08452, EC 6.2.1.3)
- 2 NADPH + 3 H+ + Malonyl-CoA + Palmitate => H2O + 2 NADP + CoA + CO2 + ocdca (rxn09429)
- 3 NADPH + O2 + 4 H+ + Malonyl-CoA + Palmitate <=> 3 H2O + 3 NADP + CoA + CO2 + octadecenoate (rxn10667)
- 4 H+ + Palmitate + TRHL + hepta-methyl triacontanoic acid (C30:0, plus 7 methyl branches) + 2 octa-methyl tetracontatricosanoic acid (C34:0, 8 methyl-branched carbons) <=> 4 H2O + tetra-acyl trehalose (rxn10674)
- 2 NADPH + 3 H+ + Palmitate + D-methylmalonyl-CoA <=> H2O + 2 NADP + CoA + CO2 + methyl octadecanoate (rxn10683)
- 4 H+ + Palmitate + hepta-methyl triacontanoic acid (C30:0, plus 7 methyl branches) + 2 octa-methyl tetracontatricosanoic acid (C34:0, 8 methyl-branched carbons) + trehalose 2 sulfate <=> 4 H2O + sulfonated tetra-acyl trehalose (rxn10742)
- Glycerol-3-phosphate + 0.024 Palmitate + 0.116 ocdca + 0.004 Myristic acid + 0.013 fa1 + 0.15 fa11 + 0.35 fa12 + 0.169 fa3 + 0.792 fa4 + 0.033 fa6 + 0.186 Fatty Acid (Anteiso-C19:0) + 0.063 Fatty Acid (C20:0) <=> 0.02 phosphatidate (Saureus) (rxn10872)
- 10.1 Palmitate + 7.7 fa11 + 18.1 fa12 + 19.3 fa3 + 32.7 fa4 + 4.7 fa6 <=> SA Free Fatty Acids (rxn10882)
- ATP + 8 NAD + 8 CoA + 8 FAD + Palmitate => 8 NADH + PPi + AMP + 8 Acetyl-CoA + 8 H+ + 8 FADH2 (rxn11305)
- 0.28 Palmitate + 0.09 Oleate + 0.056 Myristic acid + 0.574 cis-hexadec-7-enoate <=> 0.2556 generic fatty acid chain for free molecules (mass) (rxn12304)
- 0.717 Palmitate + 0.149 Oleate + 0.06 ocdca + 0.022 Myristic acid + 0.052 cis-hexadec-7-enoate <=> generic fatty acid chain of triacylglycerol (rxn12344)
- 0.24 Palmitate + 0.445 Oleate + 0.315 cis-hexadec-7-enoate <=> generic fatty acid chain coming from wax ester degradation (rxn12351)
- 7 H2O + ATP + 7 NAD + 8 CoA + Palmitate + 7 Ubiquinone-8 => 7 NADH + PPi + AMP + 8 Acetyl-CoA + 7 H+ + 7 Ubiquinol-8 (rxn13698)
- ATP [inside] + CoA [inside] + Palmitate [outside] <=> PPi [inside] + AMP [inside] + Palmitoyl-CoA [inside] (rxn13829)
- NADPH + O2 + H+ + Palmitate => H2O + NADP + 16-Hydroxypalmitate (rxn16289, EC 1.14.-.-, 1.14.13.-)
- H2O2 + H+ + Palmitate => 2 H2O + CO2 + 1-pentadecene (rxn23499)
- NADPH + O2 + Palmitate => NADP + 16-Hydroxypalmitate (rxn30769)
- Palmitate <=> Hexadecanoic acid_biomass (rxn31137)
- Palmitate <=> C00249_biomass (rxn31631)
- NADH + O2 + H+ + Palmitate <=> 2 H2O + NAD + hexadecenoate (rxn33900, EC 1.14.99.-)
- ATP + CoA + Palmitate <=> PPi + AMP + C (rxn33911, EC 6.2.1.3)
- O2 + Palmitate + Reduced flavoprotein (cytochrome P-450) <=> H2O + Oxidized flavoprotein (cytochrome P-450) + omega hydroxy hexadecanoate (n-C16:0) (rxn34750)
- ATP + Palmitate + ACP <=> PPi + AMP (rxn43423, EC 6.2.1.y)
- ATP + H+ + Palmitate <=> PPi + (hexadecanoyl)adenylate (rxn46203)
- O2 + Palmitate + Reduced flavin <=> H2O + Flavin (rxn46340)
- H+ + Palmitate + hn <=> CO2 + Pentadecane (rxn46862)
- ATP + Palmitate <=> ADP + palmitoyl phosphate (rxn47923)
- O2 + 2 H+ + Palmitate + 2 Fe(II)-[cytochrome b5] <=> H2O + (R)-2-hydroxyhexadecanoate + 2 Fe(III)-[cytochrome b5] (rxn50830)
- O2 + Palmitate + reduced [NADPH--hemoprotein reductase] <=> H2O + H+ + 16-Hydroxypalmitate + oxidized [NADPH--hemoprotein reductase] (rxn51121)
- Palmitate + Sphinganine <=> H2O + C16 dihydroceramide (rxn51732)
- NADPH + O2 + H+ + Palmitate => H2O + NADP + 14-hydroxyhexadecanoate (rxn51833)
- NADPH + O2 + H+ + Palmitate => H2O + NADP + 15-hydroxyhexadecanoate (rxn51834)
- ATP [inside] + CoA [inside] + H+ [outside] + Palmitate [outside] <=> PPi [inside] + AMP [inside] + H+ [inside] + Palmitoyl-CoA [inside] (rxn53196)
- H+ + Palmitate + Sulfur-Acceptors <=> CO2 + Pentadecane (rxn54018)
- ATP + Palmitate + holo-[(hydroxy)phthioceranic acid synthase] <=> PPi + AMP + hexadecanoyl-[(hydroxy)phthioceranic acid synthase] (rxn54622)
- ATP + Palmitate + ACP <=> PPi + AMP + H+ + hexadecanoyl-acp (rxn55502)
- O2 + Palmitate => (2R)-2-hydroperoxyhexadecanoate (rxn55542)